Regulon: SczA regulon
Organism: Streptococcus gordonii str. Challis substr. CH1
Source: RegPrecise 3
Regulator type: Transcription factor
Regulation mode: repressor
Size: 4 genes in 4 operons
Method: comparative genomics reconstruction; positions are relative to the first gene's start codon
Biological process: Zinc resistance
Effector: Zinc ion, (Zn2+)
Regulator family: TetR
Regulator locus tag: SGO_0088, SGO_0929
Regulog: SczA - Streptococcaceae

Regulated operons:
Operon SGO_0089
  Site: TGTTTGCTTTTGAATA at -56 (score 4.3)
  SGO_0089: Cobalt-zinc-cadmium resistance protein CzcD
Operon sczA
  Site: TATTCAAAAGCAAACA at -119 (score 4.3)
  sczA (SGO_0088): Zinc stress response transcriptional regulator SczA, TetR family
Operon sczA
  Site: TGTACAGTTCTGAACA at 76 (score 5.7)
  sczA (SGO_0929): Zinc stress response transcriptional regulator SczA, TetR family
Operon czcD
  Site: TGTTCAGAACTGTACA at -113 (score 5.7)
  czcD (SGO_0930): Cobalt-zinc-cadmium resistance protein CzcD
